# SCAP
Organism: Homo sapiens

Complexes listed under this subunit:
INSIG1-SCAP complex: INSIG1, SCAP [CORUM; PMID 26311497]